# Sik2 (salt inducible kinase 2)

Organism: Mus musculus
Source: PhosphoSitePlus kinase-substrate dataset
Notation: residue and position, then seven residues on each side, with modifiable residues in lower case

Substrates (4):
- Cdk5r1 (cyclin dependent kinase 5, regulatory subunit 1): S91 ENLKKSLsCANLSTF (in vitro)
- Crtc2 (CREB regulated transcription coactivator 2): S171 sALNRtSsDsALHTs in TORC_M (in vivo); S171 sALNRtSsDsALHTs in TORC_M (in vivo and in vitro, human kinase)
- Crtc3 (CREB regulated transcription coactivator 3): S162 SALNRTNsDSALHTS in TORC_M (in vitro, human kinase); S370 SLRLFsLsNPsLSTT (in vitro, human kinase); S62 LtQyHGGsLPNVSQL in TORC_N (in vitro, human kinase); S329 SGLQSsRsNPsIQAT (in vitro, human kinase)
- Stx16 (syntaxin 16): T7 _MATRRLtDAFLLLR (in vitro, human kinase)
